Relations of Homo sapiens BET1 in Comparative Toxicogenomics Database, through Pathway Commons
Pathway Commons computed the links between genes from records about chemicals. Many just mean that two genes share a chemical or a treatment in the cited papers.

BET1 has its expression controlled by PPARA [PMID 19710929].
BET1 has its state changed by AQP7 [PMID 11972053, 32406909]; AQP9 [PMID 11972053, 19341753, 32406909]; AS3MT [PMID 28537708, 32406909]; CTSL [PMID 23968587, 32406909]; GSTO1 [PMID 16930657, 32406909]; PNP [PMID 12928150, 19248796, 32406909]; SLCO1B1 [PMID 16479312, 32406909].
BET1 is affected by 17beta-estradiol [PMID 23019147]; CGP 52608 [PMID 28238834]; FR900359 [PMID 37730182]; Resveratrol [PMID 18089832]; aflatoxin B1 [PMID 19770486, 22100608]; all-trans-retinoic acid [PMID 21934132]; arsenite(3-) [PMID 32406909]; bisphenol A [PMID 33376534]; cadmium atom [PMID 35301059]; copper(II) sulfate [PMID 19549813]; cyclosporin A [PMID 20106945, 21632981, 25562108, 27989131]; dicrotophos [PMID 28302478]; diuron [PMID 35967413]; ethyl methanesulfonate [PMID 23649840]; ivermectin [PMID 32959892]; methyl methanesulfonate [PMID 23649840]; paracetamol [PMID 21420995, 33387578]; pirinixic acid [PMID 19710929]; progesterone [PMID 18037150]; sunitinib [PMID 31533062]; thapsigargin [PMID 19442820]; tunicamycin [PMID 22378314]; valproic acid [PMID 29154799, 37505509].
BET1 is in a complex with G3BP1; RORA.